GAG subversion
Glycosaminoglycans and infection. Rafael S. Aquino, et al. Front Biosci (Landmark Ed). ;21:1260-1277. PMC4975577, F2

Mechanisms of GAG subversion. Select examples of several major mechanisms of GAG subversion are shown. A) Direct receptor: N. gonorrhoeae binds to the HS moiety of HSPGs (syndecan-1 and -4) and activates an intracellular signaling pathway via the cytoplasmic domain of the core protein that leads to gonococcal internalization. B) Co-receptor: binding of coronavirus to cell surface HS increases the local virus density, enabling coronavirus to interact with its entry receptor ACE2. Without HS, coronavirus does not interact efficiently with ACE2. C) Complex formation: cell surface HS forms a multimeric complex with C. trachomatis and growth factors (GFs), and the complex gets shed by MMPs and signals via GF receptors (GFR), leading to bacterial internalization and GF overexpression. D) Shedding: S. aureus α-toxin induces HSPG (syndecan-1) shedding and HS chains of HSPG ectodomains bind to and inhibit cationic antimicrobial peptides secreted by neutrophils, promoting S. aureus survival.

Text mining of the figure suggests these Homo sapiens genes: MMP2, PTK2B, PRKCZ, MMP1, MMP3, MMP16, MMP24, MMP21, MMP15, MMP27, MMP25, MMP7, MMP19, PRKCG, PRKCH, PRKCI, PRKCQ, MMP8, MFAP1, RAPGEF5, MMP28, MMP14, MMP23B, MMP9, SDC2, MMP17, ACE2, PRKCE, MMP10, MMP20, MMP13, MMP12, PRKCD, PRKCA, MMP11, PRKCB, PRKD3
